Regulon: PhnR regulon
Organism: Vibrio angustum S14
Source: RegPrecise 3
Regulator type: Transcription factor
Regulation mode: repressor
Size: 8 genes in 4 operons
Method: comparative genomics reconstruction; positions are relative to the first gene's start codon
Biological process: Phosphonate utilization; 2-aminoethylphosphonate utilization
Regulator family: GntR/Others
Regulator locus tag: VAS14_10969
Regulog: PhnR - Vibrionales

Regulated operons:
- VAS14_11029. Site: TTAGTGGTCTATACCAATTA at -35 (score 5). Genes: VAS14_11029: Glycine/D-amino acid oxidase.
- phnT-phnU-phnR. Site: AATTTGGTATATACCAATTA at -35 (score 6). Genes: phnT (VAS14_10979): 2-aminoethylphosphonate ABC transporter, ATP-binding protein (TC 3.A.1.9.1); phnU (VAS14_10974): 2-aminoethylphosphonate ABC transporter, permease protein I (TC 3.A.1.9.; phnR (VAS14_10969): 2-aminoethylphosphonate utilization regulator, GntR family.
- phnW-COG0160-phnX. Sites: ATTTTGGTATGTACCAGTTT at -231 (score 5.7); AAACTGGTATAGTCCAAATG at -30 (score 5.4). Genes: phnW (VAS14_11014): 2-aminoethylphosphonate:pyruvate aminotransferase (EC 2.6.1.37); COG0160 (VAS14_11019): 4-aminobutyrate aminotransferase and related aminotransferases; phnX (VAS14_11024): 2-phosphonoacetaldehyde hydrolase (EC 3.11.1.1).
- phnS. Site: AAACTGGTACATACCAAAAT at -62 (score 5.7). Genes: phnS (VAS14_11009): 2-aminoethylphosphonate ABC transporter, periplasmic binding component (TC 3.A.1.9.1).
